# Elotuzumab (USAN)
KEGG drug D09337
Also called: Elotuzumab (genetical recombination) (JAN); Empliciti (TN)

Properties
  Formula: C6476H9982N1714O2016S42
  Exact mass: 145361.9532
  Mol weight: 145451.63
  Type: Monoclonal antibody

Efficacy
  Antineoplastic, Anti-SLAMF7 antibody

Diseases
  Multiple myeloma

Targets
  SLAMF7 (CD319)

Classification
  Anatomical Therapeutic Chemical (ATC) classification > L ANTINEOPLASTIC AND IMMUNOMODULATING AGENTS > L01 ANTINEOPLASTIC AGENTS > L01F MONOCLONAL ANTIBODIES AND ANTIBODY DRUG CONJUGATES > L01FX Other monoclonal antibodies and antibody drug conjugates > L01FX08 Elotuzumab
  USP drug classification > Antineoplastics > Monoclonal Antibody/Antibody-Drug Conjugate > Anti-SLAMF7 Antibodies > Elotuzumab
  Therapeutic category of drugs in Japan > 4  Agents affecting cellular function > 42  Antineoplastics > 429  Miscellaneous > 4291  Other Antitumors
  Target-based classification of drugs > Cell surface molecules and ligands > Cell adhesion molecules: Ig superfamiy > CD2 family > SLAMF7 (CD319)
  New drug approvals in the USA [br08319.html] > New molecular entities and new therapeutic biological products
  New drug approvals in Europe [br08329.html] > European public assessment reports (EPAR) authorised medicine
  New drug approvals in Japan [br08318.html] > Drugs with new active ingredients
  New drug approvals in the USA, Europe and Japan [br08328.html] > Approval dates by FDA, EMA and PMDA

Comment
  Therapeutic category: 4291
  ATC code: L01FX08
  Product: D09337<JP/US>

Cross-references
  CAS: 915296-00-3
  PubChem: 96026017
  » Japanese version   » Back
